E3 ubiquitin ligase: Spop (speckle-type BTB/POZ protein)
Species: Mus musculus
Database: UbiBrowser, known E3 ligase substrates
Description: E3 family: Other

Substrates (5):
- Bmi1 (Bmi1 proto-oncogene, polycomb ring finger): PMID 22199232
- Daxx (Fas death domain-associated protein): PMID 22199232
- Macroh2a1 (macroH2A.1 histone): PMID 22199232
- Myc (Myc proto-oncogene, bHLH transcription factor): SPOP regulates prostate epithelial cell proliferation and promotes ubiquitination and turnover of c-MYC oncoprotein.; PMID 28414305
- Pdhx (pyruvate dehydrogenase complex, component X): PMID 20811152
